Curated chemical-gene interactions, Comparative Toxicogenomics Database (part 4 of 4)
Organism: Gadus morhua

- [Aroclors co-treated with the compound co-treated with Hexachlorocyclohexane co-treated with Toxaphene co-treated with Chlordan] results in increased expression of SLC37A2 mRNA (PMID 37528559)
- [the compound co-treated with pentabromodiphenyl ether co-treated with perfluorooctane sulfonic acid] results in increased expression of SLC37A2 mRNA (PMID 37528559)
- [the compound co-treated with pentabromodiphenyl ether co-treated with perfluorooctane sulfonic acid] results in decreased expression of SLC38A10 mRNA (PMID 37528559)
- [Aroclors co-treated with the compound co-treated with Hexachlorocyclohexane co-treated with Toxaphene co-treated with Chlordan] results in increased expression of SLC49A4 mRNA (PMID 37528559)
- [Aroclors co-treated with the compound co-treated with Hexachlorocyclohexane co-treated with Toxaphene co-treated with Chlordan] results in decreased expression of SLC6A14 mRNA (PMID 37528559)
- [Aroclors co-treated with the compound co-treated with Hexachlorocyclohexane co-treated with Toxaphene co-treated with Chlordan] results in decreased expression of SLCO2A1 mRNA (PMID 37528559)
- [the compound co-treated with pentabromodiphenyl ether co-treated with perfluorooctane sulfonic acid] results in decreased expression of SMARCA4A mRNA (PMID 37528559)
- [Aroclors co-treated with the compound co-treated with Hexachlorocyclohexane co-treated with Toxaphene co-treated with Chlordan] results in increased expression of SMC3 mRNA (PMID 37528559)
- [the compound co-treated with pentabromodiphenyl ether co-treated with perfluorooctane sulfonic acid] results in increased expression of SMIM7 mRNA (PMID 37528559)
- [Aroclors co-treated with the compound co-treated with Hexachlorocyclohexane co-treated with Toxaphene co-treated with Chlordan] results in increased expression of SNRNP200 mRNA (PMID 37528559)
- [Aroclors co-treated with the compound co-treated with Hexachlorocyclohexane co-treated with Toxaphene co-treated with Chlordan] results in increased expression of SNW1 mRNA (PMID 37528559)
- [Aroclors co-treated with the compound co-treated with Hexachlorocyclohexane co-treated with Toxaphene co-treated with Chlordan] results in decreased expression of SNX14 mRNA (PMID 37528559)
- [Aroclors co-treated with the compound co-treated with Hexachlorocyclohexane co-treated with Toxaphene co-treated with Chlordan] results in increased expression of SNX27A mRNA (PMID 37528559)
- [the compound co-treated with pentabromodiphenyl ether co-treated with perfluorooctane sulfonic acid] results in decreased expression of SPG11 mRNA (PMID 37528559)
- [the compound co-treated with pentabromodiphenyl ether co-treated with perfluorooctane sulfonic acid] results in increased expression of SPOPLA mRNA (PMID 37528559)
- [the compound co-treated with pentabromodiphenyl ether co-treated with perfluorooctane sulfonic acid] results in increased expression of SPRYD7B mRNA (PMID 37528559)
- [Aroclors co-treated with the compound co-treated with Hexachlorocyclohexane co-treated with Toxaphene co-treated with Chlordan] results in increased expression of SQLEA mRNA (PMID 37528559)
- [Aroclors co-treated with the compound co-treated with Hexachlorocyclohexane co-treated with Toxaphene co-treated with Chlordan] results in increased expression of SRP68 mRNA (PMID 37528559)
- [Aroclors co-treated with the compound co-treated with Hexachlorocyclohexane co-treated with Toxaphene co-treated with Chlordan] results in decreased expression of SRRD mRNA (PMID 37528559)
- [Aroclors co-treated with the compound co-treated with Hexachlorocyclohexane co-treated with Toxaphene co-treated with Chlordan] results in decreased expression of SRRT mRNA (PMID 37528559)
- [the compound co-treated with pentabromodiphenyl ether co-treated with perfluorooctane sulfonic acid] results in decreased expression of SRRT mRNA (PMID 37528559)
- [Aroclors co-treated with the compound co-treated with Hexachlorocyclohexane co-treated with Toxaphene co-treated with Chlordan] results in decreased expression of SRSF11 mRNA (PMID 37528559)
- [the compound co-treated with pentabromodiphenyl ether co-treated with perfluorooctane sulfonic acid] results in decreased expression of SRSF11 mRNA (PMID 37528559)
- [Aroclors co-treated with the compound co-treated with Hexachlorocyclohexane co-treated with Toxaphene co-treated with Chlordan] results in increased expression of SSB mRNA (PMID 37528559)
- [Aroclors co-treated with the compound co-treated with Hexachlorocyclohexane co-treated with Toxaphene co-treated with Chlordan] results in increased expression of STARD3 mRNA (PMID 37528559)
- [the compound co-treated with pentabromodiphenyl ether co-treated with perfluorooctane sulfonic acid] results in increased expression of STAT6 mRNA (PMID 37528559)
- [Aroclors co-treated with the compound co-treated with Hexachlorocyclohexane co-treated with Toxaphene co-treated with Chlordan] results in increased expression of STIP1 mRNA (PMID 37528559)
- [Aroclors co-treated with the compound co-treated with Hexachlorocyclohexane co-treated with Toxaphene co-treated with Chlordan] results in decreased expression of STS mRNA (PMID 37528559)
- [the compound co-treated with pentabromodiphenyl ether co-treated with perfluorooctane sulfonic acid] results in increased expression of STX16 mRNA (PMID 37528559)
- [the compound co-treated with pentabromodiphenyl ether co-treated with perfluorooctane sulfonic acid] results in increased expression of STX19 mRNA (PMID 37528559)
- [Aroclors co-treated with the compound co-treated with Hexachlorocyclohexane co-treated with Toxaphene co-treated with Chlordan] results in decreased expression of SULT3ST1 mRNA (PMID 37528559)
- [Aroclors co-treated with the compound co-treated with Hexachlorocyclohexane co-treated with Toxaphene co-treated with Chlordan] results in increased expression of SUPV3L1 mRNA (PMID 37528559)
- [Aroclors co-treated with the compound co-treated with Hexachlorocyclohexane co-treated with Toxaphene co-treated with Chlordan] results in increased expression of SYMPK mRNA (PMID 37528559)
- [Aroclors co-treated with the compound co-treated with Hexachlorocyclohexane co-treated with Toxaphene co-treated with Chlordan] results in increased expression of SYNCRIP mRNA (PMID 37528559)
- [the compound co-treated with pentabromodiphenyl ether co-treated with perfluorooctane sulfonic acid] results in increased expression of SYPL2B mRNA (PMID 37528559)
- [Aroclors co-treated with the compound co-treated with Hexachlorocyclohexane co-treated with Toxaphene co-treated with Chlordan] results in decreased expression of SYTL4 mRNA (PMID 37528559)
- [Aroclors co-treated with the compound co-treated with Hexachlorocyclohexane co-treated with Toxaphene co-treated with Chlordan] results in decreased expression of TADA2A mRNA (PMID 37528559)
- [Aroclors co-treated with the compound co-treated with Hexachlorocyclohexane co-treated with Toxaphene co-treated with Chlordan] results in decreased expression of TAF6L mRNA (PMID 37528559)
- [the compound co-treated with pentabromodiphenyl ether co-treated with perfluorooctane sulfonic acid] results in decreased expression of TAF6L mRNA (PMID 37528559)
- [Aroclors co-treated with the compound co-treated with Hexachlorocyclohexane co-treated with Toxaphene co-treated with Chlordan] results in increased expression of TARS1 mRNA (PMID 37528559)
- [Aroclors co-treated with the compound co-treated with Hexachlorocyclohexane co-treated with Toxaphene co-treated with Chlordan] results in decreased expression of TBCK mRNA (PMID 37528559)
- [the compound co-treated with pentabromodiphenyl ether co-treated with perfluorooctane sulfonic acid] results in decreased expression of TBCK mRNA (PMID 37528559)
- [Aroclors co-treated with the compound co-treated with Hexachlorocyclohexane co-treated with Toxaphene co-treated with Chlordan] results in increased expression of TBL3 mRNA (PMID 37528559)
- [Aroclors co-treated with the compound co-treated with Hexachlorocyclohexane co-treated with Toxaphene co-treated with Chlordan] results in decreased expression of TDH mRNA (PMID 37528559)
- [the compound co-treated with pentabromodiphenyl ether co-treated with perfluorooctane sulfonic acid] results in increased expression of TENM3 mRNA (PMID 37528559)
- [Aroclors co-treated with the compound co-treated with Hexachlorocyclohexane co-treated with Toxaphene co-treated with Chlordan] results in increased expression of TFAM mRNA (PMID 37528559)
- [Aroclors co-treated with the compound co-treated with Hexachlorocyclohexane co-treated with Toxaphene co-treated with Chlordan] results in increased expression of TFEB mRNA (PMID 37528559)
- [Aroclors co-treated with the compound co-treated with Hexachlorocyclohexane co-treated with Toxaphene co-treated with Chlordan] results in decreased expression of TGM8 mRNA (PMID 37528559)
- [Aroclors co-treated with the compound co-treated with Hexachlorocyclohexane co-treated with Toxaphene co-treated with Chlordan] results in decreased expression of THA1 mRNA (PMID 37528559)
- [Aroclors co-treated with the compound co-treated with Hexachlorocyclohexane co-treated with Toxaphene co-treated with Chlordan] results in increased expression of THUMPD1 mRNA (PMID 37528559)
- [the compound co-treated with pentabromodiphenyl ether co-treated with perfluorooctane sulfonic acid] results in increased expression of TIMM17A mRNA (PMID 37528559)
- [the compound co-treated with pentabromodiphenyl ether co-treated with perfluorooctane sulfonic acid] results in increased expression of TIMM23A mRNA (PMID 37528559)
- [Aroclors co-treated with the compound co-treated with Hexachlorocyclohexane co-treated with Toxaphene co-treated with Chlordan] results in decreased expression of TK2 mRNA (PMID 37528559)
- [the compound co-treated with pentabromodiphenyl ether co-treated with perfluorooctane sulfonic acid] results in decreased expression of TK2 mRNA (PMID 37528559)
- [Aroclors co-treated with the compound co-treated with Hexachlorocyclohexane co-treated with Toxaphene co-treated with Chlordan] results in decreased expression of TM2D1 mRNA (PMID 37528559)
- [Aroclors co-treated with the compound co-treated with Hexachlorocyclohexane co-treated with Toxaphene co-treated with Chlordan] results in increased expression of TMED10 mRNA (PMID 37528559)
- [the compound co-treated with pentabromodiphenyl ether co-treated with perfluorooctane sulfonic acid] results in increased expression of TMED7 mRNA (PMID 37528559)
- [the compound co-treated with pentabromodiphenyl ether co-treated with perfluorooctane sulfonic acid] results in increased expression of TMEM110L mRNA (PMID 37528559)
- [the compound co-treated with pentabromodiphenyl ether co-treated with perfluorooctane sulfonic acid] results in increased expression of TMEM14A mRNA (PMID 37528559)
- [Aroclors co-treated with the compound co-treated with Hexachlorocyclohexane co-treated with Toxaphene co-treated with Chlordan] results in increased expression of TMEM19 mRNA (PMID 37528559)
- [Aroclors co-treated with the compound co-treated with Hexachlorocyclohexane co-treated with Toxaphene co-treated with Chlordan] results in decreased expression of TMEM269 mRNA (PMID 37528559)
- [Aroclors co-treated with the compound co-treated with Hexachlorocyclohexane co-treated with Toxaphene co-treated with Chlordan] results in increased expression of TMEM39A mRNA (PMID 37528559)
- [Aroclors co-treated with the compound co-treated with Hexachlorocyclohexane co-treated with Toxaphene co-treated with Chlordan] results in increased expression of TMEM62 mRNA (PMID 37528559)
- [Aroclors co-treated with the compound co-treated with Hexachlorocyclohexane co-treated with Toxaphene co-treated with Chlordan] results in increased expression of TMEM87B mRNA (PMID 37528559)
- [Aroclors co-treated with the compound co-treated with Hexachlorocyclohexane co-treated with Toxaphene co-treated with Chlordan] results in increased expression of TOMM22 mRNA (PMID 37528559)
- [the compound co-treated with pentabromodiphenyl ether co-treated with perfluorooctane sulfonic acid] results in decreased expression of TRAPPC10 mRNA (PMID 37528559)
- [Aroclors co-treated with the compound co-treated with Hexachlorocyclohexane co-treated with Toxaphene co-treated with Chlordan] results in increased expression of TRIP4 mRNA (PMID 37528559)
- [Aroclors co-treated with the compound co-treated with Hexachlorocyclohexane co-treated with Toxaphene co-treated with Chlordan] results in increased expression of TRMT2A mRNA (PMID 37528559)
- [the compound co-treated with pentabromodiphenyl ether co-treated with perfluorooctane sulfonic acid] results in decreased expression of TRNAU1APB mRNA (PMID 37528559)
- [Aroclors co-treated with the compound co-treated with Hexachlorocyclohexane co-treated with Toxaphene co-treated with Chlordan] results in increased expression of TSPAN36 mRNA (PMID 37528559)
- [Aroclors co-treated with the compound co-treated with Hexachlorocyclohexane co-treated with Toxaphene co-treated with Chlordan] results in decreased expression of TTC17 mRNA (PMID 37528559)
- [the compound co-treated with pentabromodiphenyl ether co-treated with perfluorooctane sulfonic acid] results in decreased expression of TTC17 mRNA (PMID 37528559)
- [Aroclors co-treated with the compound co-treated with Hexachlorocyclohexane co-treated with Toxaphene co-treated with Chlordan] results in increased expression of TTC27 mRNA (PMID 37528559)
- [Aroclors co-treated with the compound co-treated with Hexachlorocyclohexane co-treated with Toxaphene co-treated with Chlordan] results in increased expression of TUBB5 mRNA (PMID 37528559)
- [the compound co-treated with pentabromodiphenyl ether co-treated with perfluorooctane sulfonic acid] results in increased expression of TUSC2B mRNA (PMID 37528559)
- [Aroclors co-treated with the compound co-treated with Hexachlorocyclohexane co-treated with Toxaphene co-treated with Chlordan] results in decreased expression of TXNDC5 mRNA (PMID 37528559)
- [the compound co-treated with pentabromodiphenyl ether co-treated with perfluorooctane sulfonic acid] results in decreased expression of TXNDC5 mRNA (PMID 37528559)
- [Aroclors co-treated with the compound co-treated with Hexachlorocyclohexane co-treated with Toxaphene co-treated with Chlordan] results in decreased expression of U2SURP mRNA (PMID 37528559)
- [the compound co-treated with pentabromodiphenyl ether co-treated with perfluorooctane sulfonic acid] results in decreased expression of U2SURP mRNA (PMID 37528559)
- [Aroclors co-treated with the compound co-treated with Hexachlorocyclohexane co-treated with Toxaphene co-treated with Chlordan] results in decreased expression of UBAP2A mRNA (PMID 37528559)
- [the compound co-treated with pentabromodiphenyl ether co-treated with perfluorooctane sulfonic acid] results in decreased expression of UBAP2A mRNA (PMID 37528559)
- [Aroclors co-treated with the compound co-treated with Hexachlorocyclohexane co-treated with Toxaphene co-treated with Chlordan] results in increased expression of UBE2G1B mRNA (PMID 37528559)
- [the compound co-treated with pentabromodiphenyl ether co-treated with perfluorooctane sulfonic acid] results in decreased expression of UBE4B mRNA (PMID 37528559)
- [the compound co-treated with pentabromodiphenyl ether co-treated with perfluorooctane sulfonic acid] results in increased expression of UBL4A mRNA (PMID 37528559)
- [Aroclors co-treated with the compound co-treated with Hexachlorocyclohexane co-treated with Toxaphene co-treated with Chlordan] results in increased expression of UGGT1 mRNA (PMID 37528559)
- [Aroclors co-treated with the compound co-treated with Hexachlorocyclohexane co-treated with Toxaphene co-treated with Chlordan] results in decreased expression of UGL mRNA (PMID 37528559)
- [Aroclors co-treated with the compound co-treated with Hexachlorocyclohexane co-treated with Toxaphene co-treated with Chlordan] results in increased expression of UNC93B1 mRNA (PMID 37528559)
- [Aroclors co-treated with the compound co-treated with Hexachlorocyclohexane co-treated with Toxaphene co-treated with Chlordan] results in increased expression of USP10 mRNA (PMID 37528559)
- [Aroclors co-treated with the compound co-treated with Hexachlorocyclohexane co-treated with Toxaphene co-treated with Chlordan] results in increased expression of USP14 mRNA (PMID 37528559)
- [Aroclors co-treated with the compound co-treated with Hexachlorocyclohexane co-treated with Toxaphene co-treated with Chlordan] results in increased expression of UTP15 mRNA (PMID 37528559)
- [Aroclors co-treated with the compound co-treated with Hexachlorocyclohexane co-treated with Toxaphene co-treated with Chlordan] results in increased expression of UTP4 mRNA (PMID 37528559)
- [Aroclors co-treated with the compound co-treated with Hexachlorocyclohexane co-treated with Toxaphene co-treated with Chlordan] results in increased expression of UTP6 mRNA (PMID 37528559)
- [Aroclors co-treated with the compound co-treated with Hexachlorocyclohexane co-treated with Toxaphene co-treated with Chlordan] results in increased expression of VARS1 mRNA (PMID 37528559)
- [Aroclors co-treated with the compound co-treated with Hexachlorocyclohexane co-treated with Toxaphene co-treated with Chlordan] results in increased expression of VAT1 mRNA (PMID 37528559)
- [Aroclors co-treated with the compound co-treated with Hexachlorocyclohexane co-treated with Toxaphene co-treated with Chlordan] results in increased expression of VDAC1 mRNA (PMID 37528559)
- [Aroclors co-treated with the compound co-treated with Hexachlorocyclohexane co-treated with Toxaphene co-treated with Chlordan] results in increased expression of VMP1 mRNA (PMID 37528559)
- [the compound co-treated with pentabromodiphenyl ether co-treated with perfluorooctane sulfonic acid] results in decreased expression of VPS16 mRNA (PMID 37528559)
- [Aroclors co-treated with the compound co-treated with Hexachlorocyclohexane co-treated with Toxaphene co-treated with Chlordan] results in increased expression of VPS18 mRNA (PMID 37528559)
- [Aroclors co-treated with the compound co-treated with Hexachlorocyclohexane co-treated with Toxaphene co-treated with Chlordan] results in increased expression of VPS26A mRNA (PMID 37528559)
- [Aroclors co-treated with the compound co-treated with Hexachlorocyclohexane co-treated with Toxaphene co-treated with Chlordan] results in increased expression of VPS35 mRNA (PMID 37528559)
- [Aroclors co-treated with the compound co-treated with Hexachlorocyclohexane co-treated with Toxaphene co-treated with Chlordan] results in increased expression of VPS50 mRNA (PMID 37528559)
- [Aroclors co-treated with the compound co-treated with Hexachlorocyclohexane co-treated with Toxaphene co-treated with Chlordan] results in increased expression of WARS1 mRNA (PMID 37528559)
- [Aroclors co-treated with the compound co-treated with Hexachlorocyclohexane co-treated with Toxaphene co-treated with Chlordan] results in decreased expression of WASHC2C mRNA (PMID 37528559)
- [the compound co-treated with pentabromodiphenyl ether co-treated with perfluorooctane sulfonic acid] results in decreased expression of WDR18 mRNA (PMID 37528559)
- [Aroclors co-treated with the compound co-treated with Hexachlorocyclohexane co-treated with Toxaphene co-treated with Chlordan] results in decreased expression of WDR25 mRNA (PMID 37528559)
- [Aroclors co-treated with the compound co-treated with Hexachlorocyclohexane co-treated with Toxaphene co-treated with Chlordan] results in increased expression of WDR3 mRNA (PMID 37528559)
- [Aroclors co-treated with the compound co-treated with Hexachlorocyclohexane co-treated with Toxaphene co-treated with Chlordan] results in increased expression of WDR43 mRNA (PMID 37528559)
- [Aroclors co-treated with the compound co-treated with Hexachlorocyclohexane co-treated with Toxaphene co-treated with Chlordan] results in increased expression of WDR46 mRNA (PMID 37528559)
- [Aroclors co-treated with the compound co-treated with Hexachlorocyclohexane co-treated with Toxaphene co-treated with Chlordan] results in decreased expression of WDR59 mRNA (PMID 37528559)
- [Aroclors co-treated with the compound co-treated with Hexachlorocyclohexane co-treated with Toxaphene co-treated with Chlordan] results in increased expression of WDR77 mRNA (PMID 37528559)
- [the compound co-treated with pentabromodiphenyl ether co-treated with perfluorooctane sulfonic acid] results in increased expression of WLS mRNA (PMID 37528559)
- [Aroclors co-treated with the compound co-treated with Hexachlorocyclohexane co-treated with Toxaphene co-treated with Chlordan] results in increased expression of XAB2 mRNA (PMID 37528559)
- [the compound co-treated with pentabromodiphenyl ether co-treated with perfluorooctane sulfonic acid] results in decreased expression of XPNPEP2 mRNA (PMID 37528559)
- [Aroclors co-treated with the compound co-treated with Hexachlorocyclohexane co-treated with Toxaphene co-treated with Chlordan] results in increased expression of XPOT mRNA (PMID 37528559)
- [the compound co-treated with pentabromodiphenyl ether co-treated with perfluorooctane sulfonic acid] results in decreased expression of XRCC1 mRNA (PMID 37528559)
- [the compound co-treated with pentabromodiphenyl ether co-treated with perfluorooctane sulfonic acid] results in decreased expression of YLPM1 mRNA (PMID 37528559)
- [the compound co-treated with pentabromodiphenyl ether co-treated with perfluorooctane sulfonic acid] results in decreased expression of ZC3H14 mRNA (PMID 37528559)
- [Aroclors co-treated with the compound co-treated with Hexachlorocyclohexane co-treated with Toxaphene co-treated with Chlordan] results in increased expression of ZCCHC4 mRNA (PMID 37528559)
- [the compound co-treated with pentabromodiphenyl ether co-treated with perfluorooctane sulfonic acid] results in increased expression of ZFYVE27 mRNA (PMID 37528559)
- [Aroclors co-treated with the compound co-treated with Hexachlorocyclohexane co-treated with Toxaphene co-treated with Chlordan] results in increased expression of ZMPSTE24 mRNA (PMID 37528559)
- [Aroclors co-treated with the compound co-treated with Hexachlorocyclohexane co-treated with Toxaphene co-treated with Chlordan] results in decreased expression of ZMYND8 mRNA (PMID 37528559)
- [Aroclors co-treated with the compound co-treated with Hexachlorocyclohexane co-treated with Toxaphene co-treated with Chlordan] results in decreased expression of ZNF276 mRNA (PMID 37528559)
- [Aroclors co-treated with the compound co-treated with Hexachlorocyclohexane co-treated with Toxaphene co-treated with Chlordan] results in decreased expression of ZNF341 mRNA (PMID 37528559)
- [the compound co-treated with pentabromodiphenyl ether co-treated with perfluorooctane sulfonic acid] results in decreased expression of ZNF341 mRNA (PMID 37528559)
- [the compound co-treated with pentabromodiphenyl ether co-treated with perfluorooctane sulfonic acid] results in decreased expression of ZNF598 mRNA (PMID 37528559)
- [the compound co-treated with pentabromodiphenyl ether co-treated with perfluorooctane sulfonic acid] results in decreased expression of ZRANB2 mRNA (PMID 37528559)
- [Aroclors co-treated with the compound co-treated with Hexachlorocyclohexane co-treated with Toxaphene co-treated with Chlordan] results in increased expression of ZW10 mRNA (PMID 37528559)

Compound: Hydrocarbons, Chlorinated (MeSH D006843)
